Reaction: H2O + p-Nitrophenyl myristate <-> Myristic acid + p-Nitrophenol (SABIO-RK)
MetaNetX Reaction: MNXR130289

Streptomyces sp.: sterol esterase (EC 3.1.1.13), che (Q2AAT6). Source: Novel cholesterol esterase secreted by Streptomyces persists during aqueous long-term storage (PMID 16503286).
  - H2O + p-Nitrophenyl myristate => p-Nitrophenol + Myristic acid; pH 7, 37 °C; kcat/Km(p-Nitrophenyl myristate) 4100 M^-1 s^-1, kcat 4.5 s^-1, Km(p-Nitrophenyl myristate) 0.0011 M, concentration(p-Nitrophenyl myristate) 0 to 0.001 M